Enzyme: ATP citrate synthase
EC 2.3.3.8
Class: Transferases > Acyltransferases > Acyl groups converted into alkyl groups on transfer
Systematic name: acetyl-CoA:oxaloacetate C-acetyltransferase [(pro-S)-carboxymethyl-forming, ADP-phosphorylating]
Also called: ATP-citric lyase; ATP:citrate oxaloacetate-lyase [(pro-S)-CH2COO-->acetyl-CoA] (ATP-dephosphorylating); acetyl-CoA:oxaloacetate acetyltransferase (isomerizing; ADP-phosphorylating); adenosine triphosphate citrate lyase; citrate cleavage enzyme; citrate-ATP lyase; citric cleavage enzyme; ATP citrate (pro-S)-lyase

## Reaction
* ADP + phosphate + acetyl-CoA + oxaloacetate = ATP + citrate + CoA

## Reactions in KEGG
* ATP + Citrate + CoA <=> ADP + Orthophosphate + Acetyl-CoA + Oxaloacetate (R00352)

## Substrates
* ADP; phosphate; acetyl-CoA; oxaloacetate

## Products
* ATP; citrate; CoA

## Pathways
* Citrate cycle (TCA cycle) (map00020)
* Carbon fixation pathways in prokaryotes (map00720)
* Metabolic pathways (map01100)
* Biosynthesis of secondary metabolites (map01110)
* Microbial metabolism in diverse environments (map01120)

## Comment
* The enzyme can be dissociated into components, two of which are identical with EC 4.1.3.34 (citryl-CoA lyase) and EC 6.2.1.18 (citrate---CoA ligase).

## Orthologs
* ATP-citrate lyase beta-subunit (aclB, K15231)
* ATP citrate (pro-S)-lyase (ACLY, K01648): human ACLY; Arabidopsis ACLA-3, ACLA-1, ACLA-2, ACLB-1, ACLB-2
* ATP-citrate lyase alpha-subunit (aclA, K15230)

## History
* EC 2.3.3.8 created 1965 as EC 4.1.3.8, modified 1986, transferred 2002 to EC 2.3.3.8

## References
* Lill U et al. Isolation of enzymically active fragments formed by limited proteolysis of ATP citrate lyase. Eur J Biochem 125:645-50 (1982) PMID:6749502
* Srere PA and Lipmann F. An enzymatic reaction between citrate, adenosine triphosphate and coenzyme A. J Am Chem Soc 75:4874 (1953)
